YNCJ0012W (SGD:S000006537)
Organism: Saccharomyces cerevisiae S288C
Type: Gene Ontology causal activity model

Annotated activities:
- YNCJ0012W acts in translational elongation [PMID 9023104]
- YNCJ0012W has triplet codon-amino acid adaptor activity [PMID 9023104]
Other statements:
- YNCJ0012W (located in cytosol) [PMID 9023104]